Organism: Homo sapiens
Source: CPAD, effect on cancer

Members (575):
1. ACKR3, ADAM10, ADAM17, ADGRE5, ADGRF5, AKR1B10, ALK, ANGPT2, ANGPTL3, ANO1, ANXA1, ANXA2, APBB1, AQP3, ARF1, ARF6, ARHGDIA, ARHGEF39, ARL6IP5, ARRB1, ATF3, ATP6V1C1, AURKA, AXIN1, AXL, BAD, BAIAP2L1, BANP, BAX, BCKDK, BCL10, BCL2, BDKRB1, BDKRB2, BDNF, BEX2, BIRC3, BMAL1, BMI1, BMP2, BMP4, BMP6, BRAF, BSG, C1GALT1, C2orf68, CA12, CAB39, CARD10, CASC2
2. CASS4, CAV1, CCDC134, CCL18, CCL19, CCL20, CCL21, CCL5, CCN1, CCN2, CCN5, CCNY, CCR10, CCR4, CCR6, CCR7, CD24, CD274, CD38, CDC42, CDH13, CDH17, CDK1, CDK14, CDK2, CDK5R1, CDK8, CDKN1A, CDKN2A, CDKN2B, CEACAM6, CEBPA, CEBPB, CEMIP, CHSY1, CISD2, CLU, CMTM3, CNDP2, COL11A1, COPS5, CSNK1A1, CTCFL, CUL4A, CX3CL1, CXCL1, CXCL10, CXCL12, CXCL5, CXCL8
3. CXCR3, CXCR4, CXCR6, CYFIP2, DDIAS, DDT, DDX10, DDX20, DDX5, DEF6, DEPTOR, DGKA, DIXDC1, DKK1, DKK4, DLL4, DNAJB6, DNMT3A, EAF2, EBI3, EEF2K, EFEMP1, EFEMP2, EGF, EGFR, EIF3C, EIF3D, ELL3, ENO1, EPHA1, EPHA2, EPHA4, ERBB2, ERBB3, ERG, ETV4, F2RL1, FADD, FAM168A, FAM83D, FAM9C, FBP1, FBXL20, FBXW7, FERMT2, FGF16, FGF2, FGFR1, FKBP5, FLI1
4. FLT1, FMR1, FOSL1, FOXA1, FOXH1, FOXM1, FOXO1, FOXP3, FRAT1, FZD1, FZD10, FZD2, FZD6, FZD7, G3BP1, GAB1, GAB2, GAS1, GAS6, GATA2, GDF15, GDF9, GLI1, GOLPH3, GPC3, GPER1, GPR68, GPR87, GPSM2, GRIA2, GRN, GSK3B, GSTA4, HAVCR1, HDAC1, HELQ, HEPACAM, HES1, HEYL, HGF, HIF1A, HK2, HMGA1, HMGA2, HMGB1, HMGB3, HMGN5, HMOX1, HNF1B, HNRNPA2B1
5. HOXA10, HOXB7, HOXB9, HOXC9, HPCAL1, HSPA4, HSPA5, HSPB6, HTATIP2, ID1, ID2, IER2, IFNA13, IFNAR1, IFNB1, IFNL2, IGF1, IGFBP2, IGFBP3, IL13, IL13RA2, IL17A, IL17B, IL17RB, IL18, IL1B, IL22, IL25, IL27, IL32, IL33, IL4, IL5, IL6, IL7, IL7R, ILK, IMP3, ING1, IQGAP1, IRF4, ITGAV, ITGB4, ITGBL1, JUN, KCTD20, KDM1A, KDM4B, KDR, KIF15
6. KIF26B, KISS1, KITLG, KLF5, KPNA2, KPNB1, KRAS, KRT19, KRT8, LDHA, LEP, LEPR, LGALS1, LGALS3, LGALS3BP, LGR4, LGR5, LIF, LIFR, LILRB2, LINC00052, LMNA, LOXL1, LOXL2, LOXL4, LRG1, LRIG1, LRPPRC, LRRC4, LTF, LUM, MACC1, MAL, MAPK8, MAPRE1, MCAM, MCC, MCM7, MDK, MECP2, MELK, MET, MFHAS1, MIF, MMD, MMP7, MSI2, MST1R, MSX1, MT2A
7. MTA1, MTA3, MTDH, MUC1, MUC13, MUC20, MUC4, MUS81, MYB, MYC, MYCN, MYLK, NAA40, NAIF1, NANOG, NANOGP8, NDN, NEFH, NELL1, NES, NFATC1, NFKB1, NGB, NGF, NGFR, NLRC5, NMI, NMU, NNMT, NOB1, NODAL, NOTCH1, NOTCH3, NOX1, NPRL2, NR1H4, NR4A3, NRIP2, NRP1, NRSN2, NTS, OGFR, OIP5, OLIG2, OLR1, OPN3, OTX1, P2RX7, P2RY2, PAK4
8. PANX1, PARK7, PAWR, PAX3, PBX3, PBXIP1, PCDH17, PCSK6, PDCD4, PDCD5, PDGFD, PDPK1, PDPN, PER2, PHB1, PHF21B, PHLDA2, PIK3C2B, PIK3R1, PIK3R3, PIM1, PIM3, PIN1, PINX1, PIWIL2, PKM, PLAAT3, PLXNA1, PML, POFUT1, POSTN, POU5F1, PPARG, PPM1A, PPME1, PPP1R13L, PRC1, PRDX1, PREX2, PRKCA, PRKCD, PRKCE, PRKD1, PRKD2, PRL, PRNP, PROM1, PRPF19, PRRT2, PRRX1
9. PSPN, PTAFR, PTCH1, PTEN, PTGS2, PTK2, PTK2B, PTP4A1, PTP4A3, PTPN11, PTPRK, PTTG1, PYGO2, RAB14, RAB17, RAB23, RAB31, RAB5A, RABGEF1, RAC3, RACK1, RAD21, RAP2B, RASAL2, RASSF1, RBP2, RECQL4, REG1A, REG4, RELB, RETN, RGS17, RGS2, RHBDD1, RHEB, RHOBTB2, RICTOR, RNF146, ROBO1, ROS1, RPS3, RPS6KB2, RPSA, RRM2, RRM2B, S100A16, S100A4, S100A7, S100A9, SALL4
10. SCAND3, SESN2, SET, SFRP1, SFRP2, SH3BP1, SHARPIN, SHH, SIAH1, SIRT6, SIX1, SIX4, SKI, SLC12A4, SLC2A1, SLC39A4, SLC3A2, SLC9A9, SMAD4, SMARCA5, SMARCE1, SNAI1, SNCG, SND1, SOST, SOX14, SOX17, SOX2, SOX9, SP1, SPAG5, SPAG9, SPHK1, SPINK1, SPOCK1, SPON1, SPOP, SPP1, SQSTM1, SRPX2, SRXN1, ST3GAL6, ST6GAL1, STAT5B, STC1, STK11, STK26, SULF1, SUZ12, SYNJ2BP
11. TAB3, TACSTD2, TET1, TFPI, TGFA, TGFB1, TGM2, THUMPD1, THY1, TIMP2, TLE4, TLN1, TLR2, TLR3, TLR4, TMED10, TNC, TNF, TNFRSF12A, TNFRSF1B, TNFSF10, TNFSF11, TNFSF13, TP53, TP53BP2, TP53I3, TP53INP1, TPX2, TRAF4, TREM2, TRIM14, TRIM16, TRIM24, TRIM29, TRIM59, TRPC5, TRPM7, TRPM8, TSPAN8, TUFT1, TUG1, TUSC2, TUSC3, TXNDC5, UBD, UBE2C, UBE3C, UCHL1, UNC119, UPK1B
12. URGCP, USP22, USP7, VEGFA, VHL, VWCE, WASL, WNT10A, WNT10B, WNT2, WNT5A, WNT7A, WRAP53, WT1, WWOX, XIAP, XRCC5, XRCC6, YAP1, YBX1, YEATS4, YES1, ZFP82, ZNF143, ZNF331

Category: Activating